KRT12 (keratin 12)
Homo sapiens, PhosphoSitePlus regulatory sites

Protein type: Cytoskeletal
UniProt: Q99456

Modified sites with a known effect (1):
- K189 ubiquitylation: LIEDLRNkIISASIG | domain Filament | function: protein degradation | PMID 26676607
